Pathway figure: Butyrate enhanced the chemotherapeutical efficacy of 5-FU on HCT116 cells
Paper: Butyrate Suppresses Glucose Metabolism of Colorectal Cancer Cells via GPR109a-AKT Signaling Pathway and Enhances Chemotherapy. Hong-Wei Geng, et al. Front Mol Biosci. 2021;8:634874. PMC8039130, F5

Caption: Butyrate enhanced the chemotherapeutical efficacy of 5-FU on HCT116 cells. (A) The apoptosis behaviors of HCT116 cells under various treating condition were measured using flow cytometry. In the first row (marked as “Con” on the left side), the apoptosis activities of HCT116 cells under four growth conditions were shown, which were treated with PBS vehicle (labeled as “Con” on the top side), 2 mM butyrate (labeled as “NaB”), 1.92 μM 5-FU (labeled as “5-FU”), or the combination of 2 mM butyrate and 1.92 μM 5-FU (labeled as “NaB+5FU”). In the second row, the apoptosis activities of HCT116 cells under various growth conditions as well as extra addition of 10.96 μM SC79 were displayed (marked as “SC79” on the left side). (B) A schematic view illustrating the combined effects of butyrate and 5-FU on the DNA synthesis and apoptosis of colon cancer cells.
